M6PR (mannose-6-phosphate receptor (cation dependent))
Signalling relations curated in SPIKE. Organism: Homo sapiens.

Interacts with: GGA1 (Y2H) [PMID 11387475]; GGA3 (Y2H) [PMID 11387475]